Organism: Various betaproteobacteria
Source: RegPrecise 3
Regulator type: Transcription factor
Genomes: Methylobacillus flagellatus KT (2 genes); Methylotenera mobilis JLW8 (3 genes)
Most common sites: AACTGTACCCTAAAA-(10)-TTCTGTATCTGGTTT, AACTGTGCTCTAAAA-(9)-TTCTGTGCCTGTTTT

Regulated gene orthologs, most conserved first:
- fdhA2 (Putative formate dehydrogenase oxidoreductase protein): 2 of 2 genomes (Mfla_0338, Mmol_0470)
- Mfla_0336 (Transcriptional regulator, GntR family): 1 of 2 genomes (Mmol_0468)

Regulog: Mfla_0336 - Various betaproteobacteria
Regulator family: GntR/MocR
